MNXR160587: Poly 3 hydroxyalkanoate depolymerase C140

Reaction: C140 Medium chain length Polylydroxyalkanoate (MNXM1092040) + H2O (WATER) = Pre existent Polyhydroxyalkanoate granule (MNXM1092425) + 3 Hydroxytetradecanoic acid (MNXM1092471)
Not balanced or not checked.

The same reaction in each source database:
- BiGG PHADPC140 (Poly 3 hydroxyalkanoate depolymerase C140): H+ + Pre existent Polyhydroxyalkanoate granule + 3 Hydroxytetradecanoic acid = H2O H2O + C140 Medium chain length Polylydroxyalkanoate
